ALKAL2 (Homo sapiens): relations recorded in Comparative Toxicogenomics Database
This database curates links between chemicals and genes. Its gene-to-gene pairs are inferred by rule, often only because both genes are linked to the same chemical, so the cited papers may not show a direct effect.

ALKAL2 has its expression controlled by NOG [PMID 27188386].
ALKAL2 is affected by Delta(9)-tetrahydrocannabinol [PMID 29691375]; Licochalcone B [PMID 33647349]; aflatoxin B1 [PMID 27153756]; all-trans-retinoic acid [PMID 21934132]; benzo[a]pyrene [PMID 20106945, 21632981, 21871943, 27901495]; bisphenol A [PMID 31715268]; cyclosporin A [PMID 25562108, 27989131]; dorsomorphin [PMID 27188386]; entinostat [PMID 26272509, 27188386]; malathion [PMID 37047231]; mercury dibromide [PMID 26272509, 27188386]; methylmercury chloride [PMID 23179753, 28001369, 31378766]; nickel atom [PMID 24768652, 25583101]; panobinostat [PMID 26272509, 27188386]; pentanal [PMID 26079696]; permethrin [PMID 37047231]; phenylmercury acetate [PMID 26272509, 27188386]; quercetin [PMID 21632981]; rotenone [PMID 29955902]; silicon dioxide [PMID 23806026]; trichostatin A [PMID 24935251, 26272509, 27188386]; valproic acid [PMID 23179753, 24383497, 25979313, 26272509, 27188386, 29154799].